Nalbuphine
Rattus norvegicus, Comparative Toxicogenomics Database, MeSH D009266

Effects on cell and tissue processes:
- [Okadaic Acid results in increased response to xenobiotic stimulus] which results in increased abundance of Nalbuphine, in Feces (PMID 35037095)
